Olfr799 (MGI:MGI:3030633)
GO-CAM causal activity model. Organism: Mus musculus.

Annotated activities:
- Or6c209 acts causally upstream of or within G protein-coupled receptor signaling pathway [PMID 14611657]
- Or6c209 acts causally upstream of or within sensory perception of smell [PMID 14611657]
- Or6c209 has olfactory receptor activity [PMID 14611657]
Other statements:
- Or6c209 (located in membrane) [PMID 14611657]